MNXR137386: ThiG protein

Reaction: CO2 + p-methylolphenol + 5-(2-hydroxyethyl)-4-methylthiazole = 1-deoxy-D-xylulose + L-cysteine + L-tyrosine
Not balanced or not checked.

The same reaction in each source database:
- ModelSEED rxn13148 (ThiG protein; U72): L-Tyrosine + L-Cysteine + 1-Deoxy-D-xylulose = CO2 + 4-Methyl-5--2-hydroxyethyl-thiazole + p-methylolphenol
